MNXR120794: reaction in the MetaNetX namespace

Reaction: CO2 + C33-phthiodiolenone A = C34-carboxyphthiodiolenone + H(+)
Mass and charge balanced.
Compounds:
- CO2 (MNXM13; chebi:16526), CO2, charge 0, SMILES O=C=O
- C33-phthiodiolenone A (MNXM164633; metacycM:CPD-18637), C33H64O3, charge 0, SMILES CCCCCCCCCCCCCCCCCCCCC[C@@H](O)C[C@H](O)CCC/C=C(\C)C(=O)CC
- C34-carboxyphthiodiolenone (MNXM164636; metacycM:CPD-18672), C34H63O5, charge -1, SMILES CCCCCCCCCCCCCCCCCCCCC[C@@H](O)C[C@H](O)CCC/C=C(\C)C(=O)C(C)C(=O)[O-]
- H(+) (MNXM1; mnx:PROTON), H, charge 1, SMILES [H+]
EC numbers: 4.1.1.M4

The same reaction in each source database:
- MetaCyc RXN-17266: C34-carboxyphthiodiolenone + H+ => C33-phthiodiolenone A + CO2
- ModelSEED rxn48022: H+ + (4E,9R,11R)-9,11-dihydroxy-2,4-dimethyl-3-oxodotriacont-4-enoate = CO2 + (4E)-9,11-dihydroxy-4-methyldotriacont-4-en-3-one
